SynGO synapse annotation of Dnm2
Organism: Mus musculus
Type: Gene Ontology causal activity model
Rationale: The authors use dynamin 1 knock out (KO) mice, dynamin 3 KO mice and dynamin 1/3 double KO mice. Using cultured cortical neurons with vGlut1-pHlourin, they demonstrate in fig 4B that fluorescence recovery after stimulation, which is indicative of synaptic vesicle (SV) endocytosis is decreased in dynamin 1 KO mice, is not effected in dynamin 3 KO mice, but is dramatically reduced in dynamin 1/3 double KO mice. Thus, dynamin 1 and 3, which together account for the overwhelming majority of brain dynamin, cooperate in supporting optimal rates of synaptic vesicle endocytosis However, the authors also note that the dynamic 1/3 double KO mice survive for several hours after birth indicates that synaptic transmission must occur in at least a limited form in the absence of both dynamin 1 and 3. Accordingly, electron microscopy analysis of neonatal DKO brain stem synapses (Figures 2C and 2D) revealed the presence of synaptic vesicles and clathrin-coated endocytic intermediates. The supposition is that dynaminm 2 compensates for the loss of dynamic 1 and 3.. Experimental description: From the abstract, "Although lack of dynamin 3 does not produce an overt phenotype in mice, it worsens the dynamin 1 KO phenotype, leading to perinatal lethality and a more severe defect in activity-dependent synaptic vesicle endocytosis".
Gene products: Dnm2

Annotated activities:
1. activity of Dnm2 [cell-based assay, genetically encoded fluorescent electrophysiology assay, knockout: PMID 21689597]
   part of: synaptic vesicle endocytosis (occurs in neocortex) [PMID 21689597]